Organism: Homo sapiens

Complexes listed under this subunit:
- [this subunit] x4 [PDB; PDB:6fn8, PDB:1do5]

Subunit: CCS